Organism: Homo sapiens

Regulation collected from pathway and interaction resources:
E2F4 (Transcription factor E2F4) regulates transcription of [this gene product] [HTRIdb, JASPAR, PAZAR, DoRothEA confidence C; PMID 17531812]

Intercellular roles and location: cell surface, ecm, intracellular, plasma membrane, plasma membrane transmembrane, transmembrane, transmembrane predicted

Target: LRRC15
Identifier: Q8TF66
Protein name: Leucine-rich repeat-containing protein 15